# KCNMB2
Organism: Homo sapiens
Identifier: Q9Y691
Protein name: Calcium-activated potassium channel subunit beta-2

Regulation collected from pathway and interaction resources:
- Signalling regulators without a cited paper, each activates KCNMB2: PRKACA, PRKG1 [KEGG]
- FOXP3 (Forkhead box protein P3) regulates transcription of KCNMB2 [HTRIdb; PMID 20554955]
- hsa-miR-3194-3p targets the mRNA of KCNMB2 [miRTarBase; PMID 34026626]

Intercellular roles and location: cell surface, ion channel, transmembrane, transporter